One subsystem of Koduru2022 - Leuconostoc mesenteroides subsp. mesenteroides ATCC 8293 (BioModels MODEL2311240001), a genome-scale metabolic model of Leuconostoc mesenteroides subsp. mesenteroides ATCC 8293: 7 reactions and 5 genes.

1. ATP:acetate phosphotransferase, EC 2.7.2.1
   ATP + Propionate (n-C3:0) <-> ADP + Propanoyl phosphate  (cytoplasm)
   Genes: LEUM_RS02290 or LEUM_RS06250

2. Phosphate acetyltransferase, EC 2.3.1.8
   Phosphate + Propanoyl-CoA <-> CoA + Propanoyl phosphate  (cytoplasm)
   Genes: pta

3. Methylmalonyl-CoA epimerase, EC 5.1.99.1
   (S)-Methylmalonyl-CoA <-> (R)-Methylmalonyl-CoA  (cytoplasm)
   Genes: LEUM_RS02935

4. acetyl-CoA synthase (propionate), EC 6.2.1.1
   ATP + CoA + Propionate (n-C3:0) -> AMP + Propanoyl-CoA + Diphosphate  (cytoplasm)
   Genes: LEUM_RS05610

5. 2 oxobutanoyl coa phosphotransacetylation
   2 Methylbutanoyl CoA + Phosphate -> 2 methylbutanoyl p + CoA  (cytoplasm)
   Genes: pta

6. isovaleryl coa phosphotransacetylation
   Isovaleryl-CoA + Phosphate -> CoA + Isovaleryl phosphate  (cytoplasm)
   Genes: pta

7. isobutyryl phosphotransacetylase
   Isobutyryl_CoA + Phosphate -> CoA + isobutyryl_phosphate  (cytoplasm)
   Genes: pta

Genes: pta, LEUM_RS02290, LEUM_RS06250, LEUM_RS02935, LEUM_RS05610

Subsystem: Propanoate metabolism